# WWC1
Type: protein
Organism: Homo sapiens
Identifier: Q8IX03
Protein name: Protein KIBRA

Targets:
- WWC1 up-regulates the activity of STK3 (indirect). PMID 20159598
- WWC1 up-regulates the activity of STK3/4 (protein family) (indirect). PMID 20159598
- WWC1 up-regulates the activity of STK4 (indirect). PMID 20159598
- WWC1 up-regulates the activity of LATS1/2 (protein family) by binding. PMID 21233212